POU6F1 (Homo sapiens): relations recorded in PhosphoSitePlus

POU6F1 has its phosphorylation controlled by AURKA [PMID 31665313].